Organism: Homo sapiens
Specific function: Transcription factor that represses the transcription of a wide range of genes involved in cell proliferation and differentiation (PubMed:14701838, PubMed:17595526, PubMed:20812024, PubMed:25514493, PubMed:26455326, PubMed:26816381). Directly and specifically binds to the consensus sequence 5'-[GA][CA]GACCCCCCCCC-3' and represses transcription both by regulating the organization of chromatin and through the direct recruitment of transcription factors to gene regulatory regions (PubMed:12004059, PubMed:17595526, PubMed:20812024, PubMed:25514493, PubMed:26816381). Negatively regulates SMAD4 transcriptional activity in the TGF-beta signaling pathway through these two mechanisms (PubMed:25514493). That is, recruits the chromatin regulator HDAC1 to the SMAD4-DNA complex and in parallel prevents the recruitment of the transcriptional activators CREBBP and EP300 (PubMed:25514493). Collaborates with transcription factors like RELA to modify the accessibility of gene transcription regulatory regions to secondary transcription factors (By similarity). Also directly interacts with transcription factors like SP1 to prevent their binding to DNA (PubMed:12004059). Functions as an androgen receptor/AR transcriptional corepressor by recruiting NCOR1 and NCOR2 to the androgen response elements/ARE on target genes (PubMed:20812024). Thereby, negatively regulates androgen receptor signaling and androgen-induced cell proliferation (PubMed:20812024). Involved in the switch between fetal and adult globin expression during erythroid cells maturation (PubMed:26816381). Through its interaction with the NuRD complex regulates chromatin at the fetal globin genes to repress their transcription (PubMed:26816381). Specifically represses the transcription of the tumor suppressor ARF isoform from the CDKN2A gene (By similarity). Efficiently abrogates E2F1-dependent CDKN2A transactivation (By similarity). Regulates chondrogenesis through the transcriptional repression of specific genes via a mechanism that also requires histone deacetylation (By similarity). Regulates cell proliferation through the transcriptional regulation of genes involved in glycolysis (PubMed:26455326). Involved in adipogenesis through the regulation of genes involved in adipocyte differentiation (PubMed:14701838). Plays a key role in the differentiation of lymphoid progenitors into B and T lineages (By similarity). Promotes differentiation towards the B lineage by inhibiting the T-cell instructive Notch signaling pathway through the specific transcriptional repression of Notch downstream target genes (By similarity). Also regulates osteoclast differentiation (By similarity). May also play a role, independently of its transcriptional activity, in double-strand break repair via classical non-homologous end joining/cNHEJ (By similarity). Recruited to double-strand break sites on damage DNA, interacts with the DNA-dependent protein kinase complex and directly regulates its stability and activity in DNA repair (By similarity). May also modulate the splicing activity of KHDRBS1 toward BCL2L1 in a mechanism which is histone deacetylase-dependent and thereby negatively regulates the pro-apoptotic effect of KHDRBS1 (PubMed:24514149).
Domains: zf-C2H2 (PF00096), BTB (PF00651)

Associated metabolites
TGF-beta

Gene Ontology
Biological process: erythrocyte maturation; chromatin remodeling; regulation of transcription from RNA polymerase II promoter; negative regulation of transforming growth factor beta receptor signaling pathway; protein localization to nucleus; regulation of alternative mRNA splicing, via spliceosome; regulation of transcription regulatory region DNA binding; chromatin organization; fat cell differentiation; negative regulation of Notch signaling pathway; regulation of sequence-specific DNA binding transcription factor activity; regulation of glycolysis; negative regulation of androgen receptor signaling pathway; double-strand break repair via classical nonhomologous end joining; transcription, DNA-dependent; regulation of apoptotic process; B cell differentiation; negative regulation of transcription, DNA-dependent; negative regulation of transcription from RNA polymerase II promoter; positive regulation of NF-kappaB transcription factor activity
Cellular component: cytoplasm; DNA-dependent protein kinase complex; nucleus; site of double-strand break
Molecular function: SMAD binding; DNA binding; metal ion binding; sequence-specific DNA binding transcription factor activity; histone acetyltransferase binding; RNA polymerase II core promoter proximal region sequence-specific DNA binding; transcription corepressor binding; DNA-binding transcription repressor activity, RNA polymerase II-specific; sequence-specific double-stranded DNA binding; DNA-binding transcription factor activity, RNA polymerase II-specific; androgen receptor binding; activating transcription factor binding

References
PMID 15489334, PMID 18669648, PMID 19690332, PMID 17081983, PMID 16964243, PMID 18220336, PMID 20068231, PMID 23186163, PMID 24275569, PMID 28112733, PMID 25218447, PMID 25114211, PMID 25514493, PMID 9973611, PMID 9927193, PMID 12004059, PMID 14701838, PMID 15662416, PMID 17595526, PMID 20812024, PMID 24514149, PMID 26446488, PMID 26455326, PMID 26816381, PMID 29813070, PMID 17052694, PMID 17189472

Protein: Zinc finger and BTB domain-containing protein 7A (gene ZBTB7A, UniProt O95365, HMDBP14488); also called Factor binding IST protein 1, Factor that binds to inducer of short transcripts protein 1, HIV-1 1st-binding protein 1, Leukemia/lymphoma-related factor, POZ and Krueppel erythroid myeloid ontogenic factor, TTF-I-interacting peptide 21, Zinc finger protein 857A, FBI-1, POK erythroid myeloid ontogenic factor, Pokemon, Pokemon 1, TIP21